MNXR133363: reaction in the MetaNetX namespace

Reaction: Protein N6-acetyl-L-lysine + NAD(+) = nicotinamide + 2''-O-acetyl-ADP-D-ribose + tripeptide
Not balanced or not checked.
Compounds:
- Protein N6-acetyl-L-lysine (MNXM149170; keggC:C20743), C9H15N3O3*2, charge 0, SMILES [*]NC(=O)[C@H](CCCCNC(C)=O)NC([*])=O
- NAD(+) (MNXM8; chebi:57540), C21H26N7O14P2, charge -1, SMILES NC(=O)C1=CC=C[N+]([C@@H]2O[C@H](COP(=O)([O-])OP(=O)([O-])OC[C@H]3O[C@@H](N4C=NC5=C4N=CN=C5N)[C@H](O)[C@@H]3O)[C@@H](O)[C@H]2O)=C1
- nicotinamide (MNXM216; chebi:17154), C6H6N2O, charge 0, SMILES NC(=O)C1=CC=CN=C1
- 2''-O-acetyl-ADP-D-ribose (MNXM732228; chebi:83767), C17H23N5O15P2, charge -2, SMILES CC(=O)O[C@H]1C(O)O[C@H](COP(=O)([O-])OP(=O)([O-])OC[C@H]2O[C@@H](N3C=NC4=C(N)N=CN=C43)[C@H](O)[C@@H]2O)[C@H]1O
- tripeptide (MNXM733318; chebi:47923), C6H8N3O4*3, charge 0, SMILES [*]C(N)C(=O)NC([*])C(=O)NC([*])C(=O)O
EC numbers: 3.5.1

The same reaction in each source database:
- SABIO-RK 7314: NAD+ + Acetyl-protein = Nicotinamide + Protein + o-Acetyl-ADP-ribose
